PMA1 (SGD:S000002976)
GO-CAM causal activity model. Organism: Saccharomyces cerevisiae S288C.

Annotated activities:
- PMA1 has P-type proton-exporting transporter activity [direct assay: PMID 17912695]
- PMA1 has calcium ion binding [direct assay: PMID 42324128]
- PMA1 acts in proton transmembrane transport [direct assay: PMID 8396147]
- PMA1 acts in proteasome storage granule assembly [mutant phenotype: PMID 23690178]
- PMA1 acts in transmembrane transport [direct assay: PMID 8396147]
- PMA1 acts in positive regulation of TORC1 signaling [mutant phenotype: PMID 29570051]
Other statements:
- PMA1 (located in cytosol) [high throughput direct assay: PMID 26928762]
- PMA1 (located in eisosome) [direct assay: PMID 15536122]
- PMA1 (located in membrane raft) [direct assay: PMID 10716729]
- PMA1 (located in mitochondrion) [high throughput direct assay: PMID 16823961]
- PMA1 (located in mitochondrion) [high throughput direct assay: PMID 24769239]
- PMA1 (located in plasma membrane) [direct assay: PMID 11739806]
- PMA1 (located in plasma membrane) [direct assay: PMID 12469340]
- PMA1 (located in plasma membrane) [high throughput direct assay: PMID 16622836]